Organism: Rattus norvegicus
Source: CORUM
Purification: far western blotting
Reference: PMID 15528447

Subunits (3):
- Snap25 (synaptosome associated protein 25): Synaptosomal-associated protein 25
- Stx1a (syntaxin 1A): Syntaxin-1A
- Vamp2 (vesicle-associated membrane protein 2): Vesicle-associated membrane protein 2

Complex: SNARE complex (Stx1a, Snap25, Vamp2)
SNARE (N-ethylmaleimide-sensitive factor attachment protein receptor) complexes are responsible for membrane fusion in the secretory pathway.Syntaxin, synaptosome-associated protein of 25kD (SNAP25), and vesicle-associated membrane protein/synaptobrevin are collectively called SNAP receptor (SNARE) proteins.They catalyze neuronal exocytosis by forming a "core complex".
Functions: vesicle fusion; synaptic vesicle transport; synaptic vesicle exocytosis
